N(omega)-hydroxy-L-arginine + 2 Fe(II)-[cytochrome b5] + 2 H(+) = L-arginine + 2 Fe(III)-[cytochrome b5] + H2O
Rhea reaction RHEA:61644

Left side:
- N(omega)-hydroxy-L-arginine [N5-[(hydroxyamino)(imino)methyl]-L-ornithinium(1+)]: CHEBI:60107; formula C6H15N4O3, charge 1; SMILES [NH2+]=C(NO)NCCC[C@H]([NH3+])C(=O)[O-]
- 2 x Fe(II)-[cytochrome b5]: GENERIC:10438; reactive part Fe(2+) (CHEBI:29033)
- 2 x H(+) [hydron]: CHEBI:15378; formula H, charge 1; SMILES [H+]
Right side:
- L-arginine [L-argininium(1+)]: CHEBI:32682; formula C6H15N4O2, charge 1; SMILES NC(=[NH2+])NCCC[C@H]([NH3+])C(=O)[O-]
- H2O [water]: CHEBI:15377; formula H2O, charge 0; SMILES O
- 2 x Fe(III)-[cytochrome b5]: GENERIC:10439; reactive part Fe(3+) (CHEBI:29034)
Reaction SMILES (left to right): [NH2+]=C(NO)NCCC[C@H]([NH3+])C(=O)[O-].[Fe+2].[Fe+2].[H+].[H+]>>NC(=[NH2+])NCCC[C@H]([NH3+])C(=O)[O-].[Fe+3].[Fe+3].[H]O[H]
Status: approved, chemically balanced.

Enzymes curated in Swiss-Prot (10 proteins, 8 organisms):
- Homo sapiens (Human): MTARC1, Mitochondrial amidoxime-reducing component 1 (Q5VT66; physiological direction left-to-right; experimental; PMID:21029045); MTARC2, Mitochondrial amidoxime reducing component 2 (Q969Z3; physiological direction left-to-right; experimental; PMID:21029045)
- Bos taurus (Bovine): MTARC2, Mitochondrial amidoxime reducing component 2 (Q1LZH1; physiological direction left-to-right; by similarity)
- Danio rerio (Zebrafish) (Brachydanio rerio): mtarc1, Mitochondrial amidoxime-reducing component 1 (Q58EJ9; physiological direction left-to-right; by similarity)
- Macaca fascicularis (Crab-eating macaque) (Cynomolgus monkey): MTARC2, Mitochondrial amidoxime reducing component 2 (Q9GKW0; physiological direction left-to-right; by similarity)
- Mus musculus (Mouse): Mtarc2, Mitochondrial amidoxime reducing component 2 (Q922Q1; physiological direction left-to-right; by similarity); Mtarc1, Mitochondrial amidoxime-reducing component 1 (Q9CW42; physiological direction left-to-right; by similarity)
- Rattus norvegicus (Rat): Mtarc2, Mitochondrial amidoxime reducing component 2 (O88994; physiological direction left-to-right; by similarity)
- Sus scrofa (Pig): MTARC2, Mitochondrial amidoxime reducing component 2 (P0C2C3; physiological direction left-to-right; by similarity)
- Xenopus laevis (African clawed frog): mtarc1, Mitochondrial amidoxime-reducing component 1 (Q5U534; physiological direction left-to-right; by similarity)

Literature: PMID:21029045
